Salb-GEM: Riboflavin metabolism
Organism: Streptomyces albus J1074
1 reaction and 1 gene.
The model file names no subsystems; reactions are grouped by the subsystem or pathway that their identifiers have in BiGG, VMH, KEGG or MetaCyc, so a group may be only a fragment of its pathway.

- FADH2 + NAD+ ⇌ FAD + H+ + NADH in the cytoplasm. FADH2:NAD+ oxidoreductase (EC 1.5.1.36, 1.5.1.37, 1.5.1.45), encoded by XNR_0088. Additional reactions based on new genes from KEGG